Arpc1b (MGI:MGI:1343142)
Organism: Mus musculus
Type: Gene Ontology causal activity model

Other statements:
- Arpc1b (part of Arp2/3 protein complex) [PMID 12473693]